MNXR94991: 4-Aminobutyraldehyde:NAD+ oxidoreductase

Reaction: 4-aminobutanoate (MNXM192) + 2 H(+) (MNXM1) + NADPH (MNXM738702) = 4-aminobutanal (MNXM422) + NADP(+) (MNXM5) + H2O (WATER)
Mass and charge balanced.
EC numbers: 1.2.1; 1.2.1.19 (aminobutyraldehyde dehydrogenase); 1.2.1.3 (aldehyde dehydrogenase (NAD(+)))

The same reaction in each source database:
- BiGG 4ABUTD (4-Aminobutyraldehyde:NAD+ oxidoreductase): 4-Aminobutanoate + 2 H+ + Nicotinamide adenine dinucleotide phosphate - reduced = 4-Aminobutanal + H2O H2O + Nicotinamide adenine dinucleotide phosphate
- BiGG ABOR (4-Aminobutyraldehyde:NAD+ oxidoreductase): 4-Aminobutanoate + 2 H+ + Nicotinamide adenine dinucleotide phosphate - reduced = 4-Aminobutanal + H2O H2O + Nicotinamide adenine dinucleotide phosphate
- KEGG R01986 (4-aminobutyraldehyde:NAD+ oxidoreductase): 4-Aminobutyraldehyde + NADP+ + H2O <=> 4-Aminobutanoate + NADPH + H+
- MetaCyc RXN-14209: 4-aminobutanal + NADP+ + H2O = 4-aminobutanoate + NADPH + 2 H+
- Rhea 30803: 4-aminobutanal + NADP(+) + H2O = 4-aminobutanoate + NADPH + 2 H(+)
- SABIO-RK 2027: H2O + NADP+ + 4-Aminobutanal = H+ + NADPH + 4-Aminobutanoate
- ModelSEED rxn01459 (4-Aminobutyraldehyde:NAD+ oxidoreductase; R01986): H2O + NADP + 4-Aminobutanal = NADPH + 2 H+ + GABA
- ModelSEED rxn33131 (4-Aminobutyraldehyde:NAD+ oxidoreductase; rxn686_m): H2O + NADP + 4-Aminobutanal = NADPH + 2 H+ + GABA
- ModelSEED rxn33132 (4-Aminobutyraldehyde:NAD+ oxidoreductase; rxn686_p): H2O + NADP + 4-Aminobutanal = NADPH + 2 H+ + GABA
- VMH ABUTR: Water + Nicotinamide adenine dinucleotide phosphate + 4-Aminobutanal => Nicotinamide adenine dinucleotide phosphate - reduced + 2 h + 4-Aminobutanoate
- VMH r0464: Water + Nicotinamide adenine dinucleotide phosphate + 4-Aminobutanal => 2 h + Nicotinamide adenine dinucleotide phosphate - reduced + 4-Aminobutanoate
